Organisms with evidence: Arabidopsis thaliana
Source: PlantCyc 17.0

Reaction steps:
1. ammonium + L-glutamate + ATP => H+ + L-glutamine + ADP + phosphate (EC 6.3.1.2)
   enzyme: glutamine synthetase [Arabidopsis thaliana], encoded by AT1G66200, AT5G37600, AT3G17820, AT5G16570; located in cytosol; evidence: PMID 14757761. Note: Plants have two types of glutamine synthetase isoenzymes: one located in the cytosol (GS1) and the other in the chloroplast (GS2). The Arabidopsis GS1 is encoded by a small subfamily of five genes, whereas GS2 is encoded by a single gene. GS1 is the major form of glutamine synthetase detected in the root. In leaves, both GS1 and GS2 are abundant. Four genes encoding the cytosolic glutamine synthetase, GLN1;1, GLN1;2, GLN1;3 and GLN1;4 are expressed in the root but in different cell types. GLN1;1 and GLN1;4 have high substrate affinities. GLN1;2 and GLN1;3 have low substrate affinities. GLN1;1 is up-regulated under nitrogen limitation and down-regulated by ammonium excess. GLN1;4 is also up-regulated under nitrogen starvation but in less abundance than GLN1;1. On the other hand, GLN1;2 is up-regulated by ammonium. GLN1;3 is inhibited by a high concentration of glutamate.
   enzyme: glutamine synthetase [Arabidopsis thaliana], encoded by AT5G35630; evidence: PMID 15273293. Note: The enzyme is dual targeted to mitochondria and chloroplasts. Glutamine synthase (GS) activity was detected in highly purified Arabidopsis leaf mitochondria and in purified chloroplasts. The GS activity in light-adapted leaf mitochondrial was 4-fold higher than the leaf GS activity and the mitochondrial GS activity was dark-stable. Furthermore, both mitochondrial and chloroplastic GS activities were shown induced in response to CO2 limitation, a photorespiratory stress. In contrast, GS activity was absent in root mitochondria. All these support a role of the mitochondrial GS in photorespiratory ammonia re-fixation.
   enzyme: cytosolic glutamine synthetase [Solanum lycopersicum], gene not recorded. Note: A novel cytosolic glutamine synthetase was found to be induced in mesophyll tissues of PSt infested or phosphinothricin treated tomato leaves. The possible role for glutamine synthetase in nitrogen mobilization during infection was explored in this study.

Genes (5): AT1G66200, AT5G37600, AT5G35630, AT3G17820, AT5G16570

Pathway name: L-glutamine biosynthesis I

Identifier: GLNSYN-PWY
Pathway class: L-glutamine Biosynthesis; Ammonia Assimilation
Part of: ammonia assimilation cycle I
Linked pathways: L-glutamine -> UMP biosynthesis I -> L-arginine biosynthesis I (via L-ornithine)
References: PMID 10482686, 14757761, 1684022

Summary:
In addition to be a building block for protein synthesis, glutamine, along with glutamate, asparagine, and aspartate are used to transport nitrogen through out the plant, and they represent 70% total free amino acids in Arabidopsis. Nitrogen is first assimilated from the soil into glutamine and glutamate via glutamine synthetase and glutamate synthase, and later into aspartate and asparagine via aspartate aminotransferase and asparagine synthetase. Plants have two types of glutamine synthetase isoenzymes: one located in the cytosol (GS1) and the other in the chloroplast (GS2). The Arabidopsis GS1 is encoded by a small family of five genes, whereas GS2 is encoded by a single gene. GS1 is the major form of glutamine synthetase detected in the root. In leaves, both GS1 and GS2 are abundant. GS1 is induced by sucrose. GS2 is induced by light (indeed phytochrome) and sucrose. The sucrose-inductions of GS1 and GS2 are at both mRNA and enzyme activity levels. In contrast, amino acids (aspartate, asparagine, glutamate and glutamine) were shown to have an antagonistic effect on the sucrose-induction of GS1 and GS2. Thus, the metabolic regulation of GS1 and GS2 in plant is controlled by the relative ratio of carbon versus nitrogen[PMID 10482686].
